MNXR194058: reaction in the MetaNetX namespace

Reaction: gibberellin A9 + 3 CO2 + 2 succinate + 2 H2O = 2 2-oxoglutarate + H(+) + gibberellin A12 + 3 O2
Mass and charge balanced.
Compounds:
- gibberellin A9 (MNXM1364192; chebi:73255), C19H23O4, charge -1, SMILES C=C1C[C@]23C[C@H]1CC[C@H]2[C@@]12CCC[C@@](C)(C(=O)O1)[C@H]2[C@@H]3C(=O)[O-]
- CO2 (MNXM13; chebi:16526), CO2, charge 0, SMILES O=C=O
- succinate (MNXM25; chebi:30031), C4H4O4, charge -2, SMILES O=C([O-])CCC(=O)[O-]
- H2O (WATER; mnx:WATER), H2O, charge 0, SMILES [H]O[H]
- 2-oxoglutarate (MNXM1368744; chebi:16810), C5H4O5, charge -2, SMILES O=C([O-])CCC(=O)C(=O)[O-]
- H(+) (MNXM1; mnx:PROTON), H, charge 1, SMILES [H+]
- gibberellin A12 (MNXM496901; chebi:58627), C20H26O4, charge -2, SMILES C=C1C[C@]23C[C@H]1CC[C@H]2[C@]1(C)CCC[C@@](C)(C(=O)[O-])[C@H]1[C@@H]3C(=O)[O-]
- O2 (MNXM735438; chebi:15379), O2, charge 0, SMILES O=O

The same reaction in each source database:
- Rhea 60772: gibberellin A12 + 2 2-oxoglutarate + 3 O2 + H(+) = gibberellin A9 + 2 succinate + 3 CO2 + 2 H2O
